# antitoxin VapB32
KEGG ortholog K28267
Symbol: vapB32
